Relations of Homo sapiens ZBTB20-AS4 in Comparative Toxicogenomics Database, through Pathway Commons

ZBTB20-AS4 is affected by Lactic Acid [PMID 30851411].